Metabolic adaptation mechanism of metastatic organotropism
The metabolic adaptation mechanism of metastatic organotropism. Chao Wang, et al. Exp Hematol Oncol. 2021;10:30. PMC8082854, F2

Metabolic adaptation mechanism of metastatic organotropism. Cancers that metastasize to bone (a), liver (b), lung (c) and brain (d), omentum, and lymph nodes need to adapt to different metabolic microenvironments to survive and grow at a distant site. Metastasizing cancer cells need to adapt to the metabolic microenvironments of the secondary organ, which mainly includes changes in energy and nutrient sources, organ-specific metabolites, pH, the degree of hypoxia, and the metabolic interactions between organ-specific cells and cancer cells. HA hydroxyapatite, Ser serine, Lact lactate, FA fatty acid, BMSCs bone marrow stromal cells, ALDOB aldolase B, HSCs hepatic stellate cells; HMFs hepatic myofibroblasts, OXPHOS oxidative phosphorylation, CKB brain-type creatine kinase, FAO fatty acid oxidation, PGC-1α peroxisome proliferation-activated receptor co-activator 1 alpha; PRDX2 peroxiredoxin-2, PRODH proline dehydrogenase, ASNS asparagine synthetase, PC pyruvate carboxylase, ALT alanine aminotransferase, α-KG α-ketoglutarate, ECM extracellular matrix, GABA gamma-aminobutyrate, PPP pentose phosphate pathway, Glu glutamate, BCAA branched chain amino acid

Automatic matches of the figure's words to Homo sapiens gene names (unchecked): FABP7, MTOR, AKR1B10, GATA6, PDK1, CKB, PC, STAT1, SDHB, PRODH, ASNS, FABP4, PRDX2, TNF
Automatic matches of the figure's words to Mus musculus gene names (unchecked): Fabp7, Mtor, Akr1b10, Gata6, Pdk1, Ckb, pc, fa, Stat1, Sdhb, Prodh, Asns, Fabp4, Prdx2, Ifna, Tnf
